Relations of Homo sapiens KCTD4 in Comparative Toxicogenomics Database, through Pathway Commons
Pathway Commons computed the links between genes from records about chemicals. Many just mean that two genes share a chemical or a treatment in the cited papers.

KCTD4 is affected by CGP 52608 [PMID 28238834]; Lactic Acid [PMID 30851411]; benzo[a]pyrene [PMID 27901495]; crocidolite asbestos [PMID 29523930]; nickel atom [PMID 24768652, 25583101]; nickel sulfate [PMID 22714537]; silicon dioxide [PMID 23806026].
KCTD4 is in a complex with RORA.